EC 1.8.4.12: peptide-methionine (R)-S-oxide reductase

Reaction catalysed:
- L-methionyl-[protein] + [thioredoxin]-disulfide + H2O = L-methionyl-(R)-S-oxide-[protein] + [thioredoxin]-dithiol
Other names: methionine S-oxide reductase; methionine S-oxide reductase (R-form oxidizing); methionine sulfoxide reductase; methionine sulfoxide reductase B; selenoprotein R
Comments:
- The reaction occurs in the reverse direction to that shown above.
- Exhibits high specificity for reduction of the R-form of methionine S-oxide, with higher activity being observed with L-methionine S-oxide than with D-methionine S-oxide.
- While both free and protein-bound methionine (R)-S-oxide act as substrates, the activity with the peptide-bound form is far greater.
- Plays a role in preventing oxidative-stress damage caused by reactive oxygen species by reducing the oxidized form of methionine back to methionine and thereby reactivating peptides that had been damaged.
- The reaction proceeds via a sulfenic-acid intermediate.
- For MsrB2 and MsrB3, thioredoxin is a poor reducing agent but thionein works well.
Class: Oxidoreductases (EC 1.-.-.-) > Acting on a sulfur group of donors (EC 1.8.-.-) > With a disulfide as acceptor (EC 1.8.4.-)
Rhea reactions: L-methionyl-[protein] + [thioredoxin]-disulfide + H2O = L-methionyl-(R)-S-oxide-[protein] + [thioredoxin]-dithiol (RHEA:24164)
Cofactors recorded on its proteins: Zn(2+) (159)

Swiss-Prot proteins (240 in 214 organisms):
- Acaryochloris marina (strain MBIC 11017): msrB (B0BYW4)
- Acinetobacter baumannii (strain AB0057): msrB (B7I415)
- Acinetobacter baumannii (strain AB307-0294): msrB (B7H3X2)
- Acinetobacter baumannii (strain ACICU): msrB (B2HYT2)
- Acinetobacter baumannii (strain ATCC 17978 / DSM 105126 / CIP 53.77 / LMG 1025 / NCDC KC755 / 5377): msrB (A3M4Q3)
- Acinetobacter baumannii (strain AYE): msrB (B0VC45)
- Acinetobacter baumannii (strain SDF): msrB (B0VR86)
- Acinetobacter baylyi (strain ATCC 33305 / BD413 / ADP1): msrB (Q6FAL8)
- Aggregatibacter actinomycetemcomitans (Actinobacillus actinomycetemcomitans) (Haemophilus actinomycetemcomitans): msrAB (Q9AL99)
- Agrobacterium fabrum (strain C58 / ATCC 33970) (Agrobacterium tumefaciens (strain C58)): msrB (Q8UGX7)
- Alkalilimnicola ehrlichii (strain ATCC BAA-1101 / DSM 17681 / MLHE-1): msrB (Q0A706)
- Alteromonas mediterranea (strain DSM 17117 / CIP 110805 / LMG 28347 / Deep ecotype): msrB (B4RUW0)
- Arabidopsis thaliana (Mouse-ear cress): MSRB1 (Q9C8M2), MSRB2 (Q9C5C8), MSRB3 (Q9M0Z6), MSRB4 (Q9M0Z5), MSRB5 (Q9ZS91), MSRB6 (Q8GWF4), MSRB7 (Q8VY86), MSRB8 (O49707), MSRB9 (Q84JT6)
- Azotobacter vinelandii (strain DJ / ATCC BAA-1303): msrB (C1DRM1)
- Bacillus licheniformis (strain ATCC 14580 / DSM 13 / JCM 2505 / CCUG 7422 / NBRC 12200 / NCIMB 9375 / NCTC 10341 / NRRL NRS-1264 / Gibson 46): msrB (Q65ID2)
- Bacillus pumilus (strain SAFR-032): msrB (A8FEA3)
- Bacillus subtilis (strain 168): msrB (P54155)
- Bacillus velezensis (strain DSM 23117 / BGSC 10A6 / LMG 26770 / FZB42) (Bacillus amyloliquefaciens subsp. plantarum): msrB (A7Z5S1)
- Bos taurus (Bovine): MSRB1 (Q3MHL9)
- Bradyrhizobium diazoefficiens (strain JCM 10833 / BCRC 13528 / IAM 13628 / NBRC 14792 / USDA 110): msrB (Q89EM9)
- Brucella melitensis biotype 1 (strain ATCC 23456 / CCUG 17765 / NCTC 10094 / 16M): msrB (P65447)
- Brucella suis biovar 1 (strain 1330): msrB (P65448)
- Burkholderia ambifaria (strain ATCC BAA-244 / DSM 16087 / CCUG 44356 / LMG 19182 / AMMD) (Burkholderia cepacia (strain AMMD)): msrB (Q0BEH0)
- Burkholderia ambifaria (strain MC40-6): msrB (B1YRN6)
- Burkholderia cenocepacia (strain ATCC BAA-245 / DSM 16553 / LMG 16656 / NCTC 13227 / J2315 / CF5610) (Burkholderia cepacia (strain J2315)): msrB (B4EBK9)
- Burkholderia cenocepacia (strain HI2424): msrB (A0K833)
- Burkholderia lata (strain ATCC 17760 / DSM 23089 / LMG 22485 / NCIMB 9086 / R18194 / 383): msrB (Q39FG2)
- Burkholderia mallei (strain ATCC 23344): msrB (Q62JM6)
- Burkholderia mallei (strain NCTC 10229): msrB (A2SBI6)
- Burkholderia mallei (strain SAVP1): msrB (A1V4U8)
- Burkholderia multivorans (strain ATCC 17616 / 249): msrB (A9AJS6)
- Burkholderia orbicola (strain AU 1054): msrB (Q1BH71)
- Burkholderia orbicola (strain MC0-3): msrB (B1JTT6)
- Burkholderia pseudomallei (strain 1710b): msrB (Q3JRF0)
- Burkholderia pseudomallei (strain K96243): msrB (Q63V23)
- Burkholderia thailandensis (strain ATCC 700388 / DSM 13276 / CCUG 48851 / CIP 106301 / E264): msrB (Q2SWN9)
- Burkholderia vietnamiensis (strain G4 / LMG 22486) (Burkholderia cepacia (strain R1808)): msrB (A4JEZ1)
- Caenorhabditis elegans: F44E2.6 (P34436)
- Campylobacter fetus: msrAB (Q93KF3)
- Caulobacter vibrioides (strain ATCC 19089 / CIP 103742 / CB 15) (Caulobacter crescentus): msrB (Q9A6B1)
- Caulobacter vibrioides (strain NA1000 / CB15N) (Caulobacter crescentus): msrB (B8GY23)
- Cellvibrio japonicus (strain Ueda107) (Pseudomonas fluorescens subsp. cellulosa): msrB (B3PK10)
- Chromohalobacter israelensis (strain ATCC BAA-138 / DSM 3043 / CIP 106854 / NCIMB 13768 / 1H11) (Chromohalobacter salexigens): msrB (Q1QXV3)
- Clostridium acetobutylicum (strain ATCC 824 / DSM 792 / JCM 1419 / IAM 19013 / LMG 5710 / NBRC 13948 / NRRL B-527 / VKM B-1787 / 2291 / W): msrB (Q97IU0)
- Clostridium perfringens (strain 13 / Type A): msrB (Q8XJZ6)
- Clostridium perfringens (strain ATCC 13124 / DSM 756 / JCM 1290 / NCIMB 6125 / NCTC 8237 / Type A): msrB (Q0TPZ6)
- Clostridium perfringens (strain SM101 / Type A): msrB (Q0SSL4)
- Danio rerio (Zebrafish) (Brachydanio rerio): msrb1 (Q802G6), msrb2 (Q6NW52)
- Dechloromonas aromatica (strain RCB): msrB (Q47EU6)
- Deinococcus radiodurans (strain ATCC 13939 / DSM 20539 / JCM 16871 / CCUG 27074 / LMG 4051 / NBRC 15346 / NCIMB 9279 / VKM B-1422 / R1): msrB (Q9RUK6)
- Drosophila melanogaster (Fruit fly): SelR (Q8INK9)
- Ectopseudomonas mendocina (strain ymp) (Pseudomonas mendocina): msrB (A4XVB1)
- Enterococcus faecalis (Streptococcus faecalis): msrAB (P86890)
- Enterococcus faecalis (strain ATCC 700802 / V583): msrB (P0DM32)
- Enterococcus faecalis (strain TX4000 / JH2-2): msrB (E6ESW1)
- Erwinia tasmaniensis (strain DSM 17950 / CFBP 7177 / CIP 109463 / NCPPB 4357 / Et1/99): msrB (B2VJ36)
- Escherichia coli (strain 55989 / EAEC): msrB (B7L6Q3)
- Escherichia coli (strain ATCC 8739 / DSM 1576 / NBRC 3972 / NCIMB 8545 / WDCM 00012 / Crooks): msrB (B1IPF3)
- Escherichia coli (strain K12 / DH10B): msrB (B1XGN8)
- Escherichia coli (strain K12 / MC4100 / BW2952): msrB (C4ZZD4)
- Escherichia coli (strain K12): msrB (P0A746)
- Escherichia coli (strain SE11): msrB (B6IBJ9)
- Escherichia coli (strain SMS-3-5 / SECEC): msrB (B1LDV3)
- Escherichia coli O127:H6 (strain E2348/69 / EPEC): msrB (B7USF8)
- Escherichia coli O139:H28 (strain E24377A / ETEC): msrB (A7ZMP8)
- Escherichia coli O157:H7: msrB (P0A748)
- Escherichia coli O157:H7 (strain EC4115 / EHEC): msrB (B5YQ71)
- Escherichia coli O17:K52:H18 (strain UMN026 / ExPEC): msrB (B7N5B4)
- Escherichia coli O45:K1 (strain S88 / ExPEC): msrB (B7MAY9)
- Escherichia coli O6:H1 (strain CFT073 / ATCC 700928 / UPEC): msrB (P0A747)
- Escherichia coli O6:K15:H31 (strain 536 / UPEC): msrB (Q0TH50)
- Escherichia coli O7:K1 (strain IAI39 / ExPEC): msrB (B7NSZ8)
- Escherichia coli O8 (strain IAI1): msrB (B7M1J2)
- Escherichia coli O81 (strain ED1a): msrB (B7MVQ9)
- Escherichia coli O9:H4 (strain HS): msrB (A8A0X0)
- Escherichia fergusonii (strain ATCC 35469 / DSM 13698 / CCUG 18766 / IAM 14443 / JCM 21226 / LMG 7866 / NBRC 102419 / NCTC 12128 / CDC 0568-73): msrB (B7LQ21)
- Haemophilus influenzae (strain ATCC 51907 / DSM 11121 / KW20 / Rd): msrAB (P45213)
- Hahella chejuensis (strain KCTC 2396): msrB (Q2SJP9)
- Halalkalibacterium halodurans (strain ATCC BAA-125 / DSM 18197 / FERM 7344 / JCM 9153 / C-125) (Bacillus halodurans): msrB (Q9KCX2)
- Hathewaya histolytica (Clostridium histolyticum): msrB (Q9ZNJ9)
- Helicobacter pylori (strain ATCC 700392 / 26695) (Campylobacter pylori): msrAB (O25011)
- Helicobacter pylori (strain J99 / ATCC 700824) (Campylobacter pylori J99): msrAB (Q9ZMK8)
- Herminiimonas arsenicoxydans: msrB (A4G5V5)
- Homo sapiens (Human): MSRB1 (Q9NZV6), MSRB2 (Q9Y3D2), MSRB3 (Q8IXL7)
- Klebsiella pneumoniae subsp. pneumoniae (strain ATCC 700721 / MGH 78578): msrB (A6T7R0)
- Klebsiella variicola (strain 342) (Klebsiella pneumoniae): msrB (B5XS71)
- Lactiplantibacillus plantarum (strain ATCC BAA-793 / NCIMB 8826 / WCFS1) (Lactobacillus plantarum): msrB (Q88W33)
- Lactococcus lactis subsp. cremoris (strain MG1363): msrB (A2RHS0)
- Lactococcus lactis subsp. cremoris (strain SK11): msrB (Q032Q9)
- Lactococcus lactis subsp. lactis (strain IL1403) (Streptococcus lactis): msrB (Q9CJ17)
- Leifsonia xyli subsp. xyli (strain CTCB07): msrB (Q6ADJ8)
- Leptospira interrogans serogroup Icterohaemorrhagiae serovar Lai (strain 56601): msrB (Q8F7W8)
- Leptospira interrogans serogroup Icterohaemorrhagiae serovar copenhageni (strain Fiocruz L1-130): msrB (Q72NN2)
- Ligilactobacillus salivarius (strain UCC118) (Lactobacillus salivarius): msrB (Q1WVT3)
- Listeria innocua serovar 6a (strain ATCC BAA-680 / CLIP 11262): msrB (Q92AE9)
- Listeria monocytogenes serotype 4a (strain HCC23): msrB (B8DDP3)
- Listeria monocytogenes serotype 4b (strain CLIP80459): msrB (C1KWF8)
- Listeria monocytogenes serotype 4b (strain F2365): msrB (Q71YF7)
- Listeria monocytogenes serovar 1/2a (strain ATCC BAA-679 / EGD-e): msrB (Q8Y641)
- Listeria welshimeri serovar 6b (strain ATCC 35897 / DSM 20650 / CCUG 15529 / CIP 8149 / NCTC 11857 / SLCC 5334 / V8): msrB (A0AJW4)
- Lysinibacillus sphaericus (strain C3-41): msrB (B1HZH4)
- Methanosarcina barkeri (strain Fusaro / DSM 804): msrB (Q46EH1)
- Methanosarcina mazei (strain ATCC BAA-159 / DSM 3647 / Goe1 / Go1 / JCM 11833 / OCM 88) (Methanosarcina frisia): msrB (Q8PWF5)
- Methanothermobacter thermautotrophicus (strain ATCC 29096 / DSM 1053 / JCM 10044 / NBRC 100330 / Delta H) (Methanobacterium thermoautotrophicum): msrB (O26807)
- Methylibium petroleiphilum (strain ATCC BAA-1232 / LMG 22953 / PM1): msrB (A2SGN7)
- Mus musculus (Mouse): Msrb1 (Q9JLC3), Msrb2 (Q78J03), Msrb3 (Q8BU85)
- Mycoplasmoides genitalium (strain ATCC 33530 / DSM 19775 / NCTC 10195 / G37) (Mycoplasma genitalium): msrB (P47686)
- Mycoplasmoides pneumoniae (strain ATCC 29342 / M129 / Subtype 1) (Mycoplasma pneumoniae): msrB (P75129)
- Neisseria gonorrhoeae: msrAB (P14930)
- Neisseria meningitidis serogroup A / serotype 4A (strain DSM 15465 / Z2491): msrAB (Q9JWM8)
- Neisseria meningitidis serogroup B (strain ATCC BAA-335 / MC58): msrAB (Q9K1N8)
- Nitratidesulfovibrio vulgaris (strain ATCC 29579 / DSM 644 / CCUG 34227 / NCIMB 8303 / VKM B-1760 / Hildenborough) (Desulfovibrio vulgaris): msrB (Q72EK2)
- Oryza sativa subsp. japonica (Rice): MSRB1 (Q0DC89), MSRB3 (Q6AUK5), MSRB5 (Q10L32)
- Pasteurella multocida (strain Pm70): msrB (Q9CMB1)
- Pectobacterium atrosepticum (strain SCRI 1043 / ATCC BAA-672) (Erwinia carotovora subsp. atroseptica): msrB (Q6D4P7)
- Pectobacterium carotovorum subsp. carotovorum (strain PC1): msrB (C6DGV8)
- Photorhabdus laumondii subsp. laumondii (strain DSM 15139 / CIP 105565 / TT01) (Photorhabdus luminescens subsp. laumondii): msrB (Q7N400)
- Polaromonas naphthalenivorans (strain CJ2): msrB (A1VNB7)
- Polaromonas sp. (strain JS666 / ATCC BAA-500): msrB (Q12AE4)
- Pongo abelii (Sumatran orangutan) (Pongo pygmaeus abelii): MSRB1 (Q5R869), MSRB3 (Q5R930)
- Pseudomonas aeruginosa (strain ATCC 15692 / DSM 22644 / CIP 104116 / JCM 14847 / LMG 12228 / 1C / PRS 101 / PAO1): msrB (Q9I016)
- Pseudomonas aeruginosa (strain LESB58): msrB (B7UUZ9)
- Pseudomonas aeruginosa (strain UCBPP-PA14): msrB (Q02NZ0)
- Pseudomonas entomophila (strain DSM 28517 / CCUG 61470 / CECT 7985 / L48): msrB (Q1ID16)
- Pseudomonas fluorescens (strain ATCC BAA-477 / NRRL B-23932 / Pf-5): msrB (Q4K8U5)
- Pseudomonas fluorescens (strain Pf0-1): msrB (Q3K935)
- Pseudomonas fluorescens (strain SBW25): msrB (C3K735)
- Pseudomonas paraeruginosa (strain DSM 24068 / PA7) (Pseudomonas aeruginosa (strain PA7)): msrB (A6V3R3)
- Pseudomonas putida (strain ATCC 47054 / DSM 6125 / CFBP 8728 / NCIMB 11950 / KT2440): msrB (Q88LQ6)
- Pseudomonas putida (strain ATCC 700007 / DSM 6899 / JCM 31910 / BCRC 17059 / LMG 24140 / F1): msrB (A5W756)
- Pseudomonas putida (strain GB-1): msrB (B0KUQ0)
- Pseudomonas putida (strain W619): msrB (B1J4W5)
- Pseudomonas savastanoi pv. phaseolicola (strain 1448A / Race 6) (Pseudomonas syringae pv. phaseolicola (strain 1448A / Race 6)): msrB (Q48FR2)
- Pseudomonas syringae pv. syringae (strain B728a): msrB (Q4ZQC6)
- Pseudomonas syringae pv. tomato (strain ATCC BAA-871 / DC3000): msrB (Q885Q1)
- Ralstonia nicotianae (strain ATCC BAA-1114 / GMI1000) (Ralstonia solanacearum): msrB (Q8XYL1)
- Rattus norvegicus (Rat): Msrb1 (Q52KJ8), Msrb2 (Q4FZX5)
- Rhizobium meliloti (strain 1021) (Ensifer meliloti) (Sinorhizobium meliloti): msrB1 (Q92RA4), msrB2 (Q92Y46)
- Saccharomyces cerevisiae (strain ATCC 204508 / S288c) (Baker's yeast): MXR2 (P25566)
- Saccharophagus degradans (strain 2-40 / ATCC 43961 / DSM 17024): msrB (Q21LK2)
- Salmonella agona (strain SL483): msrB (B5F860)
- Salmonella arizonae (strain ATCC BAA-731 / CDC346-86 / RSK2980): msrB (A9MFH4)
- Salmonella dublin (strain CT_02021853): msrB (B5FJF9)
- Salmonella heidelberg (strain SL476): msrB (B4TGC8)
- Salmonella newport (strain SL254): msrB (B4T3Y1)
- Salmonella paratyphi B (strain ATCC BAA-1250 / SPB7): msrB (A9N292)
- Salmonella schwarzengrund (strain CVM19633): msrB (B4TUA8)
- Salmonella typhi: msrB (P65450)
- Salmonella typhimurium (strain LT2 / SGSC1412 / ATCC 700720): msrB (P65449)
- Serratia proteamaculans (strain 568): msrB (A8GFD8)
- Shigella boydii serotype 4 (strain Sb227): msrB (Q321R4)
- Shigella dysenteriae serotype 1 (strain Sd197): msrB (Q32GC7)
- Shigella flexneri: msrB (Q83L66)
- Shigella flexneri serotype 5b (strain 8401): msrB (Q0T4Y5)
- Shigella sonnei (strain Ss046): msrB (Q3Z2B6)
- Shouchella clausii (strain KSM-K16) (Alkalihalobacillus clausii): msrB (Q5WH73)
- Staphylococcus aureus (strain JH1): msrB (A6U1P3)
- Staphylococcus aureus (strain JH9): msrB (A5ISV4)
- Staphylococcus aureus (strain MRSA252): msrB (Q6GGY4)
- Staphylococcus aureus (strain MSSA476): msrB (Q6G9D8)
- Staphylococcus aureus (strain MW2): msrB (P0A087)
- Staphylococcus aureus (strain Mu3 / ATCC 700698): msrB (A7X2A9)
- Staphylococcus aureus (strain Mu50 / ATCC 700699): msrB (P65451)
- Staphylococcus aureus (strain N315): msrB (P99065)
- Staphylococcus aureus (strain NCTC 8325 / PS 47): msrB (P0A088)
- Staphylococcus aureus (strain Newman): msrB (A6QGX4)
- Staphylococcus aureus (strain USA300 / TCH1516): msrB (A8Z402)
- Staphylococcus aureus (strain USA300): msrB (Q2FH15)
- Staphylococcus aureus (strain bovine RF122 / ET3-1): msrB (Q2YY44)
- Staphylococcus carnosus (strain TM300): msrB (B9DNY9)
- Staphylococcus epidermidis (strain ATCC 12228 / FDA PCI 1200): msrB (Q8CSK6)
- Staphylococcus epidermidis (strain ATCC 35984 / DSM 28319 / BCRC 17069 / CCUG 31568 / BM 3577 / RP62A): msrB (Q5HPB4)
- Staphylococcus haemolyticus (strain JCSC1435): msrB (Q4L6D3)
- Staphylococcus saprophyticus subsp. saprophyticus (strain ATCC 15305 / DSM 20229 / NCIMB 8711 / NCTC 7292 / S-41): msrB (Q49XN4)
- Streptococcus agalactiae serotype III (strain NEM316): msrB (Q8E5Q9)
- Streptococcus agalactiae serotype Ia (strain ATCC 27591 / A909 / CDC SS700): msrB (Q3K1F5)
- Streptococcus agalactiae serotype V (strain ATCC BAA-611 / 2603 V/R): msrB (Q8E026)
- Streptococcus equi subsp. equi (strain 4047): msrB (C0M8H8)
- Streptococcus equi subsp. zooepidemicus (strain H70): msrB (C0MDV8)
- Streptococcus gordonii (strain Challis / ATCC 35105 / BCRC 15272 / CH1 / DL1 / V288): msrAB (Q9LAM9)
- Streptococcus pneumoniae (strain ATCC BAA-255 / R6): msrAB1 (P0A3R0), msrAB2 (P65444)
- Streptococcus pneumoniae serotype 4 (strain ATCC BAA-334 / TIGR4): msrAB1 (P0A3Q9), msrAB2 (P65443)
- Streptococcus pyogenes serotype M1: msrAB (Q99YT1), msrB (Q99ZV6)
- Streptococcus pyogenes serotype M18 (strain MGAS8232): msrAB (Q8P046), msrB (Q8P172)
- Streptococcus pyogenes serotype M3 (strain ATCC BAA-595 / MGAS315): msrAB (P0DC40), msrB (P0DC42)
- Streptococcus pyogenes serotype M3 (strain SSI-1): msrAB (P0DC41), msrB (P0DC43)
- Streptococcus pyogenes serotype M6 (strain ATCC BAA-946 / MGAS10394): msrAB (Q5XAX5), msrB (Q5XCD0)
- Sus scrofa (Pig): MSRB1 (A1E952)
- Synechococcus sp. (strain RCC307): msrB (A5GQT3)
- Teredinibacter turnerae (strain ATCC 39867 / T7901): msrB (C5BR54)
- Thermosynechococcus vestitus (strain NIES-2133 / IAM M-273 / BP-1): msrB (Q8DJK9)
- Thioalkalivibrio sulfidiphilus (strain HL-EbGR7): msrB (B8GMG5)
- Thiobacillus denitrificans (strain ATCC 25259 / T1): msrB (Q3SJU1)
- Treponema pallidum (strain DSM 117211 / Nichols): msrAB (O83641)
- Variovorax paradoxus (strain S110): msrB (C5CNS9)
- Vibrio cholerae serotype O1 (strain ATCC 39315 / El Tor Inaba N16961): msrAB (Q9KLX6), msrB (Q9KQK0)
- Vibrio cholerae serotype O1 (strain ATCC 39541 / Classical Ogawa 395 / O395): msrB (A5F6R2)
- Vibrio cholerae serotype O1 (strain M66-2): msrB (C3LNU9)
- Vibrio parahaemolyticus serotype O3:K6 (strain RIMD 2210633): msrB (Q87MS5)
- Vibrio vulnificus (strain CMCP6): msrB (Q8D849)
- Vibrio vulnificus (strain YJ016): msrB (Q7MMC4)
- Xylella fastidiosa (strain 9a5c): msrB (Q9PF29)
- Xylella fastidiosa (strain M23): msrB (B2I8Y4)
- Xylella fastidiosa (strain Temecula1 / ATCC 700964): msrB (Q87AJ9)
- Yersinia enterocolitica serotype O:8 / biotype 1B (strain NCTC 13174 / 8081): msrB (A1JQG8)
- Yersinia pestis: msrB (Q8ZEK7)
- Yersinia pestis (strain Pestoides F): msrB (A4TJB4)
- Yersinia pestis bv. Antiqua (strain Angola): msrB (A9R9C4)
- Yersinia pestis bv. Antiqua (strain Antiqua): msrB (Q1C7U0)
- Yersinia pestis bv. Antiqua (strain Nepal516): msrB (Q1CJ76)
- Yersinia pseudotuberculosis serotype I (strain IP32953): msrB (Q66AP6)
- Yersinia pseudotuberculosis serotype IB (strain PB1/+): msrB (B2K3R4)
- Yersinia pseudotuberculosis serotype O:1b (strain IP 31758): msrB (A7FI81)
- Yersinia pseudotuberculosis serotype O:3 (strain YPIII): msrB (B1JLG2)
